MNXR131859: reaction in the MetaNetX namespace

Reaction: NADH + 2 (S)-lactate = 2-dehydro-3-deoxy-L-fuconate + NAD(+)
Not balanced or not checked.
Compounds:
- NADH (MNXM10; chebi:57945), C21H27N7O14P2, charge -2, SMILES NC(=O)C1=CN([C@@H]2O[C@H](COP(=O)([O-])OP(=O)([O-])OC[C@H]3O[C@@H](N4C=NC5=C4N=CN=C5N)[C@H](O)[C@@H]3O)[C@@H](O)[C@H]2O)C=CC1
- (S)-lactate (MNXM1371363; chebi:16651), C3H5O3, charge -1, SMILES C[C@H](O)C(=O)[O-]
- 2-dehydro-3-deoxy-L-fuconate (MNXM4285; chebi:37448), C6H9O5, charge -1, SMILES C[C@H](O)[C@@H](O)CC(=O)C(=O)[O-]
- NAD(+) (MNXM8; chebi:57540), C21H26N7O14P2, charge -1, SMILES NC(=O)C1=CC=C[N+]([C@@H]2O[C@H](COP(=O)([O-])OP(=O)([O-])OC[C@H]3O[C@@H](N4C=NC5=C4N=CN=C5N)[C@H](O)[C@@H]3O)[C@@H](O)[C@H]2O)=C1
EC numbers: 1.1.1

The same reaction in each source database:
- SABIO-RK 13224: NAD+ + 2-Dehydro-3-deoxy-L-fuconate = NADH + H+ + 2 L-Lactate
